MPO1 (SGD:S000002978)
GO-CAM causal activity model. Organism: Saccharomyces cerevisiae S288C.

Annotated activities:
- MPO1 has fatty acid alpha-dioxygenase activity [direct assay: PMID 30530523]
- MPO1 acts in sphingoid catabolic process [mutant phenotype: PMID 25345524]
- MPO1 acts in fatty acid alpha-oxidation [direct assay: PMID 30530523]
Other statements:
- MPO1 (located in endoplasmic reticulum) [high throughput direct assay: PMID 26928762]